D-alanine biosynthesis in Leptospira interrogans serogroup Icterohaemorrhagiae serovar copenhageni (strain Fiocruz L1-130)

Class: Amino-acid biosynthesis

Sub-pathway: D-alanine from L-alanine
Step 1 of 1: Alanine racemase, gene alr (LIC_20241), UniProt Q75FF2, EC 5.1.1.1
  L-alanine = D-alanine [RHEA:20249]
  Cofactors: pyridoxal 5'-phosphate
  Evidence for the pathway: by sequence model
